Pathway figure: Possible mechanisms of tip cell selection through modulation of different components of the VEGF signalling pathway following Notch signalling
Paper: VEGF and Notch Signaling. Mats Hellström, et al. Cell Adh Migr. 2007 Jul-Sep;1(3):133-136. PMC2634014, F1
Text mining of the figure suggests these Homo sapiens genes: NRP1

Caption: Schematic illustration of possible mechanisms of tip cell selection through modulation of different components of the VEGF signalling pathway following Notch signalling. Two adjacent endothelial cells are depicted, light grey tip cell (activated by VEGF-A), dark grey stalk cell (inhibited through Notch signalling). (A) VEGF-A (blue dimers) binds and activates VEGFR2 in the tip cell, leading to activation of the dll4 promoter and also VEGFR2 promoter reinforcing high levels of VEGFR2 receptor. Dll4 (green) activates the Notch receptor (brown) in the neighboring cell. Gamma secretase (GS) cleavage leads to release and translocation of the Notch intracellular domain (NICD) into the nucleus, where it binds to the transcriptional co-repressor complex including CBF1/RBPJ/suh. NICD binding leads to transcriptional activation of downstream targets of the Hairy enhancer of split (Hes) family. Repression of the VEGFR2 promoter may be mediated by Hes members or possible other direct effects of NICD. Net reduction in VEGFR2 protein in the stalk cell leads to competitive advantage of the tip cell. (B) Additional pathway components are regulated by Notch signalling. VEGFR1 (orange) and soluble VEGFR1 lacking the transmembrane domain sequester VEGF-A in the extracellular space, thus reducing signalling and activity through VEGFR2. NICD through unknown mechanism promotes VEGFR1 promoter activity. (C) VEGFR3 (pink) and neuropilin-1 (NRP1, turquoise) expression is induced in tip cells, promoting net activity of VEGF signalling. Dll4-Notch signalling leads to reduced expression of VEGFR3 and NRP1 in stalk cells. The regulation of VEGFR1 as in (b) augments the net difference in VEGF signalling between tip (high) and stalk (low).
